A human signalling or metabolic network element (an asterisk marks a variant)

Definition:
UL41 -| CGAS

Steps:
1) UL41 inhibits CGAS.

Perturbants:
* K19447 (UL41)  UL41; Simplexvirus virion host shutoff protein

Genes:
* CGAS; cyclic GMP-AMP synthase (GeneID 115004)

The network described above: HSV UL41 to cGAS-STING signaling pathway
KEGG network element N00569, Homo sapiens
Type: Pathogen

Network maps:
* CGAS-STING signaling (nt06520)
* Herpes simplex virus 1 (HSV-1) (nt06168)

Pathways:
* Herpes simplex virus 1 infection (hsa05168)

Diseases:
* Herpes simplex virus infection (H00365)

References:
* Zheng C. Evasion of Cytosolic DNA-Stimulated Innate Immune Responses by Herpes Simplex Virus 1. J Virol 92:e00099-17 (2018) doi:10.1128/JVI.00099-17
* Su C and Zheng C. Herpes Simplex Virus 1 Abrogates the cGAS/STING-Mediated Cytosolic DNA-Sensing Pathway via Its Virion Host Shutoff Protein, UL41. J Virol 91:e02414-16 (2017) doi:10.1128/JVI.02414-16
